Organism: Listeria monocytogenes serotype 1/2a (strain 10403S)

Member: Beta-ketoacyl-[acyl-carrier-protein] synthase III, gene fabH (LMRG_01630), UniProt C0LNR0, EC 2.3.1.180, 2.3.1.300
  (2S)-2-methylbutanoyl-CoA + malonyl-[ACP] + H(+) => (4S)-4-methyl-3-oxohexanoyl-[ACP] + CO2 + CoA [RHEA:42276] PMID:19863661
  2-methylpropanoyl-CoA + malonyl-[ACP] + H(+) => 4-methyl-3-oxopentanoyl-[ACP] + CO2 + CoA [RHEA:42268] PMID:19863661
  3-methylbutanoyl-CoA + malonyl-[ACP] + H(+) => 5-methyl-3-oxohexanoyl-[ACP] + CO2 + CoA [RHEA:42272] PMID:19863661
  malonyl-[ACP] + acetyl-CoA + H(+) => 3-oxobutanoyl-[ACP] + CO2 + CoA [RHEA:12080] PMID:19863661
  Location: Cytoplasm
  Function: Catalyzes the condensation reaction of fatty acid synthesis by the addition to an acyl acceptor of two carbons from malonyl-ACP. Catalyzes the first condensation reaction which initiates fatty acid synthesis and may therefore play a role in governing the total rate of fatty acid production. Possesses both acetoacetyl-ACP synthase and acetyl transacylase activities (PubMed:19863661). Can use branched-chain acyl-CoAs, with a preference for 2-methylbutanoyl-CoA, the precursor of odd-numbered anteiso fatty acids, at 30 degrees Celsius, which is further increased at a low temperature (PubMed:19863661). Shows weak activity with acetyl-CoA (PubMed:19863661).
  Evidence for the pathway: curator inference (PMID:19863661)

Pathway: fatty acid biosynthesis (lipid metabolism) in Listeria monocytogenes serotype 1/2a (strain 10403S).
